PAB1 (SGD:S000000967)
Organism: Saccharomyces cerevisiae S288C
Type: Gene Ontology causal activity model

Annotated activities:
- PAB1 has mRNA binding [PMID 23222640]
- PAB1 acts in regulation of nuclear-transcribed mRNA poly(A) tail shortening [PMID 17766253]
- PAB1 acts in regulation of translational initiation [PMID 10357826]
- PAB1 has poly(A) binding [PMID 9193001]
- PAB1 has promoter-specific chromatin binding; input ENO2 [PMID 27184763]
- PAB1 has promoter-specific chromatin binding; input GAL1 [PMID 27184763]
- PAB1 has ribonuclease inhibitor activity; input CCR4 [PMID 11889048]
Other statements:
- PAB1 (located in cytoplasm) [PMID 11914276]
- PAB1 (located in cytoplasmic stress granule) [PMID 17908917]
- PAB1 (located in cytoplasmic stress granule) [PMID 24291094]
- PAB1 (located in cytoplasmic stress granule) [PMID 26777405]
- PAB1 (located in nucleus) [PMID 15769879]
- PAB1 (located in ribosome) [PMID 8631901]
- poly(A) binding
- regulation of nuclear-transcribed mRNA poly(A) tail shortening